CHRNA3+CHRNA5+CHRNB2
Organism: Homo sapiens

Ligands in cell-cell communication lists:
1. CHAT (Choline O-acetyltransferase): listed by OmniPath ligrecextra